Caption: Composite cytokines of CLF1 and CLC or CLF1 and the p28 subunit of IL-27 are assembled in the cell and secreted. It is unknown if CLF1 is secreted in the absence of its partners. CLF1/CLC has been found to signal via the tripartite receptor complex of CNTFRa, LIFRβ, and gp130. CLF1/p28 was also found to bind IL-6Ra complexed with gp130 and WSX-1. Engagement of these receptors leads to downstream signaling events via the JAK/STAT pathway (particularly STAT3), MEK/ERK, and PI3K/AKT. The full range of cells that are potentially responsive to CLF1 stimulation is unknown. The effect of CLF1 on these cells also remains unknown.
Paper: Cytokine-Like Factor 1 (CLF1): Life after Development?. Daniel J Kass. Cytokine. ;55(3):325-329. PMC3148410, F1
Pathway figure: Cytokine-Like Factor 1 (CLF1): Life after Development?
